Text mining of the figure suggests these Homo sapiens genes: IL1B, CGAS, AIM2, NLRP3, MAVS, TBK1, IRF3, FPR1, RAC1, SYK, TLR5, TLR1, TLR2, TLR6, MYD88, TLR9, TLR4, SAP130, TLR8, TLR7, TLR3

Caption: Toll-like receptors (TLRs) 1, 2, 4, 5, and 6 are present on the cell surface and recognize pathogen-associated molecular patterns (PAMPs) that are present in bacteria, such as lipopolysaccharide (LPS), lipopeptides, and flagellin. Intracellular TLRs, including TLRs 3, 7/8, 9, 11, 12, and 13 (TLR12/13 are not present in humans), recognize PAMPs such as single- or double-stranded RNA (ss/dsRNA) produced by viruses, unmethylated CpG motifs produced by bacteria, and damage-associated molecular patterns (DAMPs) such as microRNAs that can be released by host cells following tissue injury. Activation of TLRs leads to activation of the signaling adaptor MyD88, that activates IKK/NF-κB-dependent transcriptional changes leading to the upregulation of cytokines and inflammatory mediators (IFMs). In addition to TLRs, surface PRRs such as C-type lectin receptors (CLRs), N-formyl peptide receptors (FPRs), the receptor for advanced glycation end products (RAGE), as well as additional intracellular PRRs such as the cytosolic dsRNA sensor RIG-I and the dsDNA-sensing cGAS/STING pathway, serve to detect PAMPs and DAMPs, leading to transcriptional induction of IFMs, cytokines, and chemokines. Finally, several PRRs such as RIG-I and AIM-2, as well as exogenous stimuli (e.g., ROS, low pH, ATP), lead to activation of the NLRP3 inflammasome, and this drives the maturation and release of the proinflammatory cytokines IL-1β and IL-18. Extracellular IL-1α can also be cleaved by matrix metalloproteases (MMP-9 and MMP-2) under neuropathic pain []. The net result of this process is to initiate immunity, induce local inflammation, and amplify the immune response. Abbreviations: cGAMP, cyclic GAMP-AMP; cGAS, cGAMP synthase; ER, endoplasmic reticulum; mtDNA, mitochondrial DNA.
Paper: How Do Sensory Neurons Sense Danger Signals?. Christopher R. Donnelly, et al. Trends Neurosci. ;43(10):822-838. PMC7530006, F2
Pathway figure: Schematic Indicating Common Pattern Recognition Receptor (PRR) Pathways Used by Immune Cells to Recognize Danger Signals
